Pathway figure: Hyperglycemia, derangement of cell metabolism and oxidative/nitrosative stress
Paper: Early diabetic neuropathy: Triggers and mechanisms. Maxim Dobretsov, et al. World J Gastroenterol. 2007 Jan 14;13(2):175-191. PMC1829411, Figure 6
Text mining of the figure suggests these Homo sapiens genes: DUOX1, DUOX2, PRKCI, NOX3, NOS3, PRKCG, PRKCA, PRKCQ, CYBA, NCF1, PRKCH, NOX4, NCF4, PRKCB, CYBB, RAC1, PRKCZ, PRKCE, NCF2, PRKD3, PRKCD, NOX1, NOX5

Caption: Hyperglycemia, derangement of cell metabolism and oxidative/nitrosative stress. Hyperglycemia associates with accumulation of fructose-6-phosphate and hexosamine pathway (1) to N-acetylglucosamine, accumulation of dihydroxyacetone phosphate and associated activation of PKC (2), activation of polyol sugar pathway (3), and glucose autoxidation and non-enzymatic protein glycation (4). These metabolic events are either regular physiologically important components cell metabolism (1, 2 and 3) or are normally under strict control of intrinsic intracellular defense mechanisms (4). However, under conditions of chronic hyperglycemia activation of these pathways leads to a global derangement of the cell and tissue homeostasis, which culminates in an uncontrolled cascade of abnormal protein modifications, oxidative/nitrosative stress and pro-inflammatory conditions.
